One subsystem of iY75_1357, a genome-scale metabolic model of Escherichia coli str. K-12 substr. W3110: 41 reactions and 41 genes.

reaction | equation | compartment | EC | gene rule | PMID
Acetylornithine deacetylase | N2-Acetyl-L-ornithine + H2O -> Acetate + Ornithine | cytosol | 3.5.1.16, 3.5.1.14 | Y7U_RS17245 | -
Ornithine carbamoyltransferase | Carbamoyl phosphate + Ornithine <-> L-Citrulline + H+ + Phosphate | cytosol | 2.1.3.3 | Y7U_RS22115 or Y7U_RS01410 | -
Argininosuccinate synthase | L-Aspartate + ATP + L-Citrulline -> AMP + N(omega)-(L-Arginino)succinate + H+ + Diphosphate | cytosol | 6.3.4.5 | Y7U_RS16435 | -
Argininosuccinate lyase | N(omega)-(L-Arginino)succinate <-> L-Arginine + Fumarate | cytosol | 4.3.2.1 | Y7U_RS17230 | -
Arginine decarboxylase | L-Arginine + H+ -> Agmatine + CO2 | cytosol | 4.1.1.19 | Y7U_RS21410 | -
Agmatinase | Agmatine + H2O -> Putrescine + Urea | cytosol | 3.5.3.11 | Y7U_RS15240 | -
Putrescine Transaminase | 2-Oxoglutarate + Putrescine -> 4-Aminobutanal + L-Glutamate | cytosol | 2.6.1.29, 2.6.1.82 | Y7U_RS15945 | -
Aminobutyraldehyde dehydrogenase | 4-Aminobutanal + H2O + NAD+ -> 4-Aminobutanoate + 2 H+ + NADH | cytosol | 1.2.1.19, 1.2.1.3, 1.2.1.- | Y7U_RS07595 | -
4-aminobutyrate transaminase | 4-Aminobutanoate + 2-Oxoglutarate -> L-Glutamate + Succinic semialdehyde | cytosol | 2.6.1.19 | Y7U_RS13845 or Y7U_RS06835 | -
N-acetylglutamate synthase | Acetyl-CoA + L-Glutamate -> N-Acetyl-L-glutamate + CoA + H+ | cytosol | 2.3.1.1 | Y7U_RS14640 | -
Acetylglutamate kinase | N-Acetyl-L-glutamate + ATP -> N-Acetyl-L-glutamyl 5-phosphate + ADP | cytosol | 2.7.2.8 | Y7U_RS17235 | -
N-acetyl-g-glutamyl-phosphate reductase | N-Acetyl-L-glutamate 5-semialdehyde + NADP+ + Phosphate <-> N-Acetyl-L-glutamyl 5-phosphate + H+ + NADPH | cytosol | 1.2.1.38 | Y7U_RS17240 | -
Acetylornithine transaminase | N2-Acetyl-L-ornithine + 2-Oxoglutarate <-> N-Acetyl-L-glutamate 5-semialdehyde + L-Glutamate | cytosol | 2.6.1.11 | Y7U_RS09160 or argD [Y7U_RS20400] | -
N-acetylornithine deacetylase | N-Acetyl-L-glutamate 5-semialdehyde + H2O -> Acetate + L-Glutamate 5-semialdehyde | cytosol | - | Y7U_RS17245 | -
L-glutamate 5-semialdehyde dehydratase (spontaneous) | L-Glutamate 5-semialdehyde -> 1-Pyrroline-5-carboxylate + H2O + H+ | cytosol | - | none (spontaneous) | -
1-pyrroline-5-carboxylate dehydrogenase | 1-Pyrroline-5-carboxylate + 2 H2O + NAD+ -> L-Glutamate + H+ + NADH | cytosol | 1.5.1.12, 1.2.1.88 | putA [Y7U_RS05280] | -
Glutamate 5-kinase | ATP + L-Glutamate -> ADP + L-Glutamate 5-phosphate | cytosol | 2.7.2.11 | Y7U_RS01235 | -
Glutamate-5-semialdehyde dehydrogenase | L-Glutamate 5-phosphate + H+ + NADPH -> L-Glutamate 5-semialdehyde + NADP+ + Phosphate | cytosol | 1.2.1.41 | Y7U_RS01240 | -
2-keto-4-methylthiobutyrate transamination | 2-keto-4-methylthiobutyrate + L-Glutamate -> 2-Oxoglutarate + L-Methionine | cytosol | 2.6.1.57, 2.6.1.5 | Y7U_RS21075 | -
Succinylornithine transaminase | 2-Oxoglutarate + N2-Succinyl-L-ornithine -> L-Glutamate + N2-Succinyl-L-glutamate 5-semialdehyde | cytosol | 2.6.1.81 | Y7U_RS09160 | -
Succinylglutamic semialdehyde dehydrogenase | H2O + NAD+ + N2-Succinyl-L-glutamate 5-semialdehyde -> 2 H+ + NADH + N2-Succinyl-L-glutamate | cytosol | 1.2.1.71 | astD [Y7U_RS09150] | -
Succinylglutamate desuccinylase | H2O + N2-Succinyl-L-glutamate -> L-Glutamate + Succinate | cytosol | 3.5.1.96 | Y7U_RS09140 | -
Pyrroline-5-carboxylate reductase | 1-Pyrroline-5-carboxylate + 2 H+ + NADPH -> NADP+ + L-Proline | cytosol | 1.5.1.2 | Y7U_RS01990 | -
Proline dehydrogenase | FAD + L-Proline -> 1-Pyrroline-5-carboxylate + FADH2 + H+ | cytosol | 1.5.-.-, 1.5.99.8 | putA [Y7U_RS05280] | -
Gamma-hydroxybutyrate dehydrogenase (NADH) | H+ + NADH + Succinic semialdehyde <-> Gamma-hydroxybutyrate + NAD+ | cytosol | 1.1.1.61 | Y7U_RS17645 | -
Succinate-semialdehyde dehydrogenase (NADP) | H2O + NADP+ + Succinic semialdehyde -> 2 H+ + NADPH + Succinate | cytosol | 1.2.1.79, 1.2.1.16 | gabD [Y7U_RS13840] or Y7U_RS08010 | -
Succinate-semialdehyde dehydrogenase (NAD) | H2O + NAD+ + Succinic semialdehyde -> 2 H+ + NADH + Succinate | cytosol | 1.2.1.16, 1.2.1.24 | Y7U_RS08010 | -
Spermidine synthase | S-Adenosylmethioninamine + Putrescine -> 5-Methylthioadenosine + H+ + Spermidine | cytosol | 2.5.1.16 | Y7U_RS00615 | -
Methylthioadenosine nucleosidase | 5-Methylthioadenosine + H2O -> 5-Methylthio-D-ribose + Adenine | cytosol | 3.2.2.9, 3.2.2.16 | Y7U_RS00810 | -
Glutathionylspermidine synthetase | ATP + Reduced glutathione + Spermidine -> ADP + Glutathionylspermidine + H+ + Phosphate | cytosol | 6.3.1.8, 6.3.1.9 | Y7U_RS15505 | -
Glutathionylspermidine amidase | Glutathionylspermidine + H2O -> Reduced glutathione + Spermidine | cytosol | 3.5.1.-, 3.5.1.78 | Y7U_RS15505 | -
Spermidine acetyltransferase | Acetyl-CoA + Spermidine -> N1-Acetylspermidine + CoA + H+ | cytosol | 2.3.1.57 | Y7U_RS08305 | -
Spermidine acetyltransferase (N8) | Acetyl-CoA + Spermidine -> CoA + H+ + N8-Acetylspermidine | cytosol | 2.6.1.29, 2.3.1.57 | Y7U_RS08305 | -
Arginine succinyltransferase | L-Arginine + Succinyl-CoA -> CoA + H+ + N2-Succinyl-L-arginine | cytosol | 2.3.1.109 | Y7U_RS09155 | -
Succinylarginine dihydrolase | 2 H2O + 2 H+ + N2-Succinyl-L-arginine -> CO2 + 2 Ammonium + N2-Succinyl-L-ornithine | cytosol | 3.5.3.23 | Y7U_RS09145 | -
Ornithine Decarboxylase | H+ + Ornithine -> CO2 + Putrescine | cytosol | 4.1.1.17 | Y7U_RS15385 | -
Adenosylmethionine decarboxylase | S-Adenosyl-L-methionine + H+ -> S-Adenosylmethioninamine + CO2 | cytosol | 4.1.1.50 | Y7U_RS00610 | -
Aminopropylcadaverine synthase | 1,5-Diaminopentane + S-Adenosylmethioninamine -> 5-Methylthioadenosine + H+ + N-3-aminopropyl-1,5-diaminopentane | cytosol | 2.5.1.16 | Y7U_RS00615 | -
Arginine decarboxylase | L-Arginine + H+ -> Agmatine + CO2 | periplasm | 4.1.1.19 | Y7U_RS15245 | -
Aminopeptidase (pro-gly) | H2O + L-Prolinylglycine -> Glycine + L-Proline | cytosol | - | Y7U_RS22145 or Y7U_RS01210 or Y7U_RS13155 or pepN [Y7U_RS04840] | -
Carbamoyl-phosphate synthase (glutamine-hydrolysing) | 2 ATP + L-Glutamine + H2O + Bicarbonate -> 2 ADP + Carbamoyl phosphate + L-Glutamate + 2 H+ + Phosphate | cytosol | 6.3.5.5 | Y7U_RS00165 and carB [Y7U_RS00170] | -

Genes: Y7U_RS13845, Y7U_RS06835, Y7U_RS07595, Y7U_RS17235, Y7U_RS14640, Y7U_RS17245, Y7U_RS09160, argD, Y7U_RS15240, Y7U_RS17240, Y7U_RS00610, Y7U_RS21410, Y7U_RS15245, Y7U_RS17230, Y7U_RS16435, Y7U_RS22145, Y7U_RS01210, Y7U_RS13155, pepN, Y7U_RS00615, Y7U_RS09155, Y7U_RS00165, carB, Y7U_RS01240, Y7U_RS15505, Y7U_RS17645, Y7U_RS01235, Y7U_RS00810, putA, Y7U_RS22115, Y7U_RS01410, Y7U_RS15385, Y7U_RS01990, Y7U_RS15945, Y7U_RS09145, Y7U_RS09140, astD, Y7U_RS08305, gabD, Y7U_RS08010, Y7U_RS21075

Subsystem: Arginine and Proline Metabolism